Reaction: dichlorocarbene (MNXM1107421) + chloride (MNXM735978) + Acceptor (MNXM8975) = trichloromethyl(.) (MNXM1112470) + a reduced two electron carrier (MNXM36)
Not balanced or not checked.
Compounds:
- dichlorocarbene (MNXM1107421; seedM:cpd25102), CCl2, charge 0, SMILES ClCCl
- chloride (MNXM735978; chebi:17996), Cl, charge -1, SMILES [Cl-]
- Acceptor (MNXM8975; keggC:C00028)
- trichloromethyl(.) (MNXM1112470; chebi:30737), CCl3, charge 0, SMILES Cl[C](Cl)Cl
- a reduced two electron carrier (MNXM36; metacycM:Donor-H2), H4*, charge 0, SMILES [H][*]([H])([H])[H]

The same reaction in each source database:
- ModelSEED: trichloromethyl radical + Donor-H2 = 3 H+ + Cl- + Acceptor + dichlorocarbene

Names: RXN-8406.c

Source identifiers: ModelSEED rxn24901
MetaNetX MNXR177221
